DDR1-PAR6 (DDR1-PAR6-PAR3)
Signalling relations curated in SPIKE. Organism: Homo sapiens.
DDR1 coordinates the Par3/Par6 cell-polarity complex through its carboxy terminus, binding PDZ domains in Par3 and Par6. The DDR1-Par3/Par6 complex controls the localization of RhoE to cell-cell contacts, where it antagonizes ROCK-driven actomyosin contractility

- Complex with members: PARD6, PARD3, DDR1